3 reactions in ModelSEED biochemistry, ordered through shared intermediates.

1. rxn26317 | RXN0-5388.c | NADH + H+ + Menaquinones <=> NAD + Menaquinols | EC 1.6.5.-
2. rxn44530 | unnamed reaction | H2O2 + Menaquinols <=> 2 H2O + Menaquinones
3. rxn47398 | unnamed reaction | NADH [inside] + 5 H+ [inside] + Menaquinones [inside] <=> NAD [inside] + 4 H+ [outside] + Menaquinols [inside]

The MetaCyc pathway above is NADH to hydrogen peroxide electron transfer.
Classes: Electron Transfer; Generation of Precursor Metabolite and Energy